Casini2022 - genome scale metabolic model (iMTD22IC) of Methanothermobacter thermautotrophicus Delta H (BioModels MODEL2211290001): Methanogenesis: Coenzyme B
Organism: Methanothermobacter thermautotrophicus str. Delta H
12 reactions and 4 genes.

reaction | equation | compartment | EC | gene rule | PMID
aksA: Homocitrate synthase | Acetyl-CoA + H2O + 2-Oxoadipate <=> dihomocitrate, (R)-(Homo)2-citrate, (R)-2-Hydroxy-1,2,5-pentanetricarboxylic acid + Coenzyme A, CoA-SH + Intracellular proton, H+_c | cytosol | 2.3.3.14 | ISG35_07815 | -
hacAB: dihomocitrate dehydrate | dihomocitrate, (R)-(Homo)2-citrate, (R)-2-Hydroxy-1,2,5-pentanetricarboxylic acid <=> H2O + cis-(Homo)2-aconitate | cytosol | 4.2.1.114 | ISG35_07820 and ISG35_03890 | -
hacAB: (-)-threo-iso(homo)2-citrate hydro-lyase | H2O + cis-(Homo)2-aconitate <=> (-)-threo-Iso(homo)2-citrate; (-)-threo-1-Hydroxy-1,2,5-pentanetricarboxylic acid; 1-Hydroxypentane-1,2,5-tricarboxylate; threo-(Homo)2-isocitrate | cytosol | 4.2.1.114 | ISG35_07820 and ISG35_03890 | -
aksF: (-)-threo-iso(homo)2-citrate:NAD+ oxidoreductase (decarboxylating) | NAD+ + (-)-threo-Iso(homo)2-citrate; (-)-threo-1-Hydroxy-1,2,5-pentanetricarboxylic acid; 1-Hydroxypentane-1,2,5-tricarboxylate; threo-(Homo)2-isocitrate <=> CO2 + NADH + 2-Oxopimelate, 2-oxoheptanedioic acid, ?-ketopimelate | cytosol | 1.1.1.- | ISG35_00835 | -
aksA: Homocitrate synthase | Acetyl-CoA + H2O + 2-Oxopimelate, 2-oxoheptanedioic acid, ?-ketopimelate => trihomocitrate, (R)-(homo)3citrate, (R)-2-Hydroxy-1,2,6-hexanetricarboxylate + Coenzyme A, CoA-SH + Intracellular proton, H+_c | cytosol | 2.3.3.14 | ISG35_07815 | -
hacAB: (R)-(homo)3-citrate hydro-lyase | trihomocitrate, (R)-(homo)3citrate, (R)-2-Hydroxy-1,2,6-hexanetricarboxylate <=> H2O + cis-(Homo)3-aconitate, (Z)-1,2,6-hex-1-enetricarboxylic acid | cytosol | 4.2.1.114 | ISG35_07820 and ISG35_03890 | -
hacAB: (-)-threo-iso(homo)3-citrate hydro-lyase | H2O + cis-(Homo)3-aconitate, (Z)-1,2,6-hex-1-enetricarboxylic acid <=> (-)-threo-Iso(homo)3-citrate; (-)-threo-1-Hydroxy-1,2,6-hexanetricarboxylic acid; 1-Hydroxyhexane-1,2,6-tricarboxylate; threo-(Homo)3-isocitrate | cytosol | 4.2.1.114 | ISG35_07820 and ISG35_03890 | -
aksF:(-)-threo-iso(homo)3-citrate:NAD+ oxidoreductase (decarboxylating) | NAD+ + (-)-threo-Iso(homo)3-citrate; (-)-threo-1-Hydroxy-1,2,6-hexanetricarboxylic acid; 1-Hydroxyhexane-1,2,6-tricarboxylate; threo-(Homo)3-isocitrate <=> CO2 + NADH + 2-Oxosuberate; 2-Oxooctanedionic acid, ?-ketosuberate | cytosol | 1.1.1.- | ISG35_00835 | -
7-Oxoheptanoic acid formation | Intracellular proton, H+_c + 2-Oxosuberate; 2-Oxooctanedionic acid, ?-ketosuberate => CO2 + 7-Oxoheptanoic acid | cytosol | - | - | -
7-mercaptoheptanoic formation | L-Cysteine + Intracellular proton, H+_c + NADH + 7-Oxoheptanoic acid <=> NAD+ + L-Serine + 7-mercaptoheptanoic acid | cytosol | - | - | -
7mercaptoheptanozlthreonine formation | ATP + L-Threonine + 7-mercaptoheptanoic acid => ADP + Intracellular proton, H+_c + Phosphate + 7-Mercaptoheptanoylthreonine | cytosol | - | - | -
COB formation, ATP:7-mercaptoheptanoylthreonine 3-phosphotransferase | ATP + 7-Mercaptoheptanoylthreonine => ADP + Intracellular proton, H+_c + coenzyme B, HTP | cytosol | 2.7.1.- | - | -

Genes: ISG35_07815, ISG35_07820, ISG35_03890, ISG35_00835